Arl3: innate immunity interactions
Curated in InnateDB. Organism: Mus musculus.

- Egr2 interacts with Arl3 (physical association; Arl3 dna). chromatin immunoprecipitation assay, CD4-positive helper T cell, lymphoid tissue, PMID 23548837
- PDE6D physically interacts with Arl3 (physical interaction). two hybrid, PMID 11980706; two hybrid, PMID 10518933; molecular sieving, PMID 23559067